Nfkbiz mouse PMID:31164412
Organism: Mus musculus
Type: Gene Ontology causal activity model

Activities:
1. activity of Myd88 [mutant phenotype: PMID 31164412]
   occurs in: T cell [PMID 31164412]
   part of: skin development [PMID 31164412]

2. activity of Myd88 [mutant phenotype: PMID 31164412]
   occurs in: T cell [PMID 31164412]
   part of: gene expression [PMID 31164412]

3. activity of Nfkb1 [direct assay: PMID 31164412]
   occurs in: keratinocyte [PMID 31164412]
   part of: cellular response to interleukin-17 [PMID 31164412]

4. activity of Il17a [direct assay: PMID 31164412]
   occurs in: keratinocyte [PMID 31164412]
   part of: gene expression [PMID 31164412]

5. activity of Myd88 [mutant phenotype: PMID 31164412]
   occurs in: keratinocyte [PMID 31164412]

6. activity of Il17a [mutant phenotype: PMID 31164412]
   part of: keratinocyte proliferation [PMID 31164412]

7. activity of Il17a [direct assay: PMID 31164412]
   part of: keratinocyte differentiation [PMID 31164412]

8. activity of Nfkbiz [mutant phenotype: PMID 31164412]
   part of: cellular response to interleukin-17 [PMID 31164412]

Gene products: Il17a, Myd88, Nfkb1, Nfkbiz